Interrelationship of major pathways and coexisting inflammatory mediators between oxidative stress and inflammatory process in excisional skin wound healing
OxInflammatory Responses in the Wound Healing Process: A Systematic Review. Fernanda Barbosa Lopes, et al. Antioxidants (Basel). 2024 Jul;13(7). PMC11274091, F3

Overview of the interrelationship of major pathways and coexisting inflammatory mediators between oxidative stress and inflammatory process in excisional skin wound healing. *** Phenotypic plasticity of macrophages; presence of M1 (pro-inflammatory phase) and presence of M2 (anti-inflammatory phase). 4HNE: 4-hidroxinonenal; Ca2+: ion calcium; CAT: catalase; COX-2: cyclooxygenase-2; Fe+: ion iron; GST: glutathione transferase; H2O2: hydrogen peroxide; HIF-1: Hypoxia-inducible factor 1; ICAM: intercellular adhesion molecule; IFN-δ: Interferon-gamma receptor; IKK: inhibitor complex nuclear factor-κβ kinase; IKβ: IkappaB kinase; IL-1: interleukin 1; IL-6: interleukin-6; IL-10: interleukin 10; iNOS: Inducible nitric oxide synthase; IP3: IP3 signaling pathway; LPO: lipid peroxidation; MPO: metalloproteinase; NF-kβ: nuclear factor kappa β; NLRP3: inflammasome NLRP3; ON: nitric oxide; PCN: carboniled protein; PCR: C-reactive protein; ROS: reactive oxygen species; SOD: superoxide dismutase; TGF-β: transforming growth factor beta; TLR: toll-like receptor; TNF-α: Tumor Necrosis Factor receptor alpha; VECAM: vascular adhesion molecule; VEGF: vascular endothelial growth factor. Figure created on BioRender.com

Text mining of the figure suggests these Homo sapiens genes: REL, NLRP3, LPO, MPO, IL6, MT-CO2, IL10, CRP, CAT
